leucyl-tRNA synthetase (Leucyl-tRNA synthetase, leuS, UniProt P07813)

Organism: Escherichia coli K-12
EC: 6.1.1.4

Reactions catalysed:
L-Leucine + Adenosine triphosphate + Hydrogen Ion + tRNA(Leu) => Adenosine monophosphate + Pyrophosphate + L-Leucyl-tRNA(Leu)

Function:
Involved in nucleotide binding. ATP + L-leucine + tRNA(Leu) = AMP + diphosphate + L-leucyl-tRNA(Leu).